A compound

Properties:
- Formula: C17H22O6
- Exact mass: 322.1416
- Mol weight: 322.353

Classification:
- Phytochemical compounds > Terpenoids > Sesquiterpenoids (C15) > Pseudoguaianolide

The compound described above: Tetraneurin A
KEGG compound C09559

Cross-references:
- CAS: 22621-72-3
- PubChem: 11750
- ChEBI: 9498
- KNApSAcK: C00003373
- 3DMET: B03079
- NIKKAJI: J15.963H
